Caption: Metabolic adaptations of sulfate-reducing bacteria to utilize acetate: (a) modified citric acid cycle as used by Desulfobacter postgatei; (b) reverse Wool–Ljungdahl pathway as employed by organisms like Desulfobacter autotrophicum; arrows indicate the preferred direction of reactions. Enzymes are represented by numbers in green circles (cf. ). “H2” indicates the generation of two protons and two electrons, which may result in the formation of reduced ferredoxin, NADH, or NADPH.
Paper: Microbial Upgrading of Acetate into Value-Added Products—Examining Microbial Diversity, Bioenergetic Constraints and Metabolic Engineering Approaches. Regina Kutscha, et al. Int J Mol Sci. 2020 Nov;21(22):8777. PMC7699770, Figure 4
Pathway figure: Microbial Upgrading of Acetate into Value-Added Products—Examining Microbial Diversity, Bioenergetic Constraints and Metabolic Engineering Approaches
